sodium persulfate
Homo sapiens, Comparative Toxicogenomics Database, MeSH C024625

Interactions in context:
- TRPA1 protein results in increased susceptibility to sodium persulfate (PMID 30738091)
- TRPV1 protein results in increased susceptibility to sodium persulfate (PMID 30738091)

Effects on cell and tissue processes:
- [TRPA1 protein results in increased susceptibility to sodium persulfate] which results in increased positive regulation of cytosolic calcium ion concentration, in HEK293 Cells (PMID 30738091)
- [TRPV1 protein results in increased susceptibility to sodium persulfate] which results in increased positive regulation of cytosolic calcium ion concentration, in HEK293 Cells (PMID 30738091)
